ASGR2: pathway-derived functional interactions
Reactome functional interaction network. Organism: Homo sapiens.

ASGR2 is functionally linked, without direction, to [same complex] ASGR1.